Enzyme: archaeal arginyl aminopeptidase
EC 3.4.11.27
Class: Hydrolases > Acting on peptide bonds (peptidases) > Aminopeptidases
Also called: arginyl aminopeptidase PH1704; PH1704; PfpI peptidase; C56.001 (Merops Identifier)

[Reaction]
* Release of an N-terminal L-arginine from a protein with only minimal activity against other amino acids. L-Arg-7-amido-4-methylcoumarin is the best artificial substrate.

[Comment]
* The enzyme from the archaeon Pyrococcus horikoshii OT3 is thermostable. In that enzyme Cys100 is the nucleophile responsible for the proteolytic activity, while Tyr120 regulates the catalytic conformation of Cys100 through a hydrogen bond, thereby affecting enzyme activity. The activity with L-Arginine is 90-300 times higher than with other N-terminal amino acids. The enzyme shows low endopeptidase activity.

[Orthologs]
* archaeal arginyl aminopeptidase (pfpI, K26818)

[History]
* EC 3.4.11.27 created 2023

[References]
* Du X et al. Crystal structure of an intracellular protease from Pyrococcus horikoshii at 2-A resolution. Proc Natl Acad Sci U S A 97:14079-84 (2000) PMID:11114201
* Zhan D et al. Experimental and computational studies indicate the mutation of Glu12 to increase the thermostability of oligomeric protease from Pyrococcus horikoshii. J Mol Model 17:1241-9 (2011) PMID:20711794
* Zhan D et al. Characterization of the PH1704 protease from Pyrococcus horikoshii OT3 and the critical functions of Tyr120. PLoS One 9:e103902 (2014) PMID:25192005
